Organism: Homo sapiens

Steps, following the curated links (steps without a link are placed after those that make their inputs):

1. Recruitment of PLCgamma to membrane
PLCgamma (PLCG) is recruited to FCGR and the phosphorylated Y342 and Y346 in SYK have been reported to be involved in the interaction of PLCG (Law et al. 1996). PLCG accumulates at the phagocytic cup during FCGR, but the exact role of PLCG in the regulation of phagocytosis is not clear. It may be involved in FCGR signaling by activating PKC through DAG production (Garcia-Garcia & Rosales 2002 )
clustered IgG-Ag:p-FCGRs:p-6Y-SYK [plasma membrane] + PLC gamma1,2 [cytosol] => clustered IgG-Ag:p-FCGRs:p-6Y-SYK:PLCG [plasma membrane]
Where:
  clustered IgG-Ag:p-FCGRs:p-6Y-SYK = complex of clustered IgG-Ag:p-FCGRs, p-6Y-SYK
  clustered IgG-Ag:p-FCGRs = complex of Antigen:IgG, p-FCGRs
  Antigen:IgG = complex of IgG, Antigen
  IgG = complex of 2 Ig Antibody Light Chain, 2 IgG Heavy Chain
  Ig Antibody Light Chain = any of Ig Kappa, Ig Lambda
  Ig Kappa = complex of Ig Kappa Light Chain V Region, IGKC
  Ig Kappa Light Chain V Region = any of IGKV4-1, IGKV1-5, IGLV(23-?), IGKV A18 (IGKV2-29), Ig kappa chain V region EV15 (IGKV5-2), Ig kappa chain V-I region AG (IGKV1D-33), Ig kappa chain V-I region AU (IGKV1D-33), Ig kappa chain V-I region BAN (IGKV1-16), Ig kappa chain V-I region DEE (IGKV1D-39), Ig kappa chain V-I region Daudi (IGKV1D-39), Ig kappa chain V-I region Gal (IGKV1-17), Ig kappa chain V-I region HK101 (IGKV1D-16), Ig kappa chain V-I region Wes (IGKV1D-12), Ig kappa chain V-II region Cum (IGKV2D-40), Ig kappa chain V-II region FR (IGKV2D-28), Ig kappa chain V-II region RPMI 6410 (IGKV2-30), Ig kappa chain V-III region B6 (IGKV3-20), Ig kappa chain V-III region POM (IGKV3-15), Ig kappa chain V-III region VG (IGKV3-11), IGHV1-2, IGKV1-12, IGKV2-28 (IGKV2D-28), IGKV2D-30, IGKV3D-20
  Ig Lambda = complex of Ig Lambda C region, Ig Lambda Light Chain V Region
  Ig Lambda C region = any of IGLC1, IGLC2, IGLC3, IGLC6, IGLC7
  Ig Lambda Light Chain V Region = any of IGLV8-61(1-?), IGLV4-3, IGLV1-36(1-?), IGLV2-18(1-?), IGLV2-33(1-?), IGLV3-16(1-?), IGLV5-37(1-?), IGLV1-40(1-?), IGLV1-44(1-?), IGLV3-22(1-?), IGLV7-43(1-?), IGLV5-45(1-?), IGLV4-60(1-?), IGLV10-54(1-?), IGLV2-11(1-?), IGLV2-23(1-?), IGLV3-25(1-?), IGLV3-27(1-?), IGLV3-12(1-?), IGLV7-46(1-?), IGLV11-55(1-?), IGLV4-69(1-?), Ig lambda chain V region 4A (IGLV7-43), Ig lambda chain V-I region HA (IGLV1-47), Ig lambda chain V-I region NEW (IGLV1-51), Ig lambda chain V-I region NEWM (IGLV1-40), Ig lambda chain V-I region VOR (IGLV1-44), Ig lambda chain V-II region BOH (IGLV2-11), Ig lambda chain V-II region MGC (IGLV2-8), Ig lambda chain V-II region NEI (IGLV2-23), Ig lambda chain V-II region TOG (IGLV2-14), Ig lambda chain V-III region LOI (IGLV3-21), Ig lambda chain V-III region SH (IGLV3-19), Ig lambda chain V-IV region Bau (IGLV3-1), Ig lambda chain V-IV region Hil (IGLV3-25), Ig lambda chain V-IV region Kern (IGLV3-27), Ig lambda chain V-VI region AR (IGLV6-57)
  IgG Heavy Chain = complex of Ig Heavy Chain V Region, IgG C region
  Ig Heavy Chain V Region = any of IgH heavy chain V-III region VH26 precursor (IGHV3-23), IGHV7-81(1-?), IGHV(1-?), Ig heavy chain V-I region EU (IGHV1-69), Ig heavy chain V-I region HG3 (IGHV1-46), Ig heavy chain V-II region MCE (IGHV2-5), Ig heavy chain V-II region NEWM (IGHV4-59), Ig heavy chain V-II region OU (IGHV2-70), Ig heavy chain V-II region WAH (IGHV4-39), Ig heavy chain V-III region BRO (IGHV3-13), Ig heavy chain V-III region BUT (IGHV3-53), Ig heavy chain V-III region CAM (IGHV3-30), Ig heavy chain V-III region DOB (IGHV3-9), Ig heavy chain V-III region JON (IGHV3-7), Ig heavy chain V-III region KOL (IGHV3-33), Ig heavy chain V-III region TRO (IGHV3-11), Ig heavy chain V-III region WEA (IGHV3-48), Ig heavy chain V-II region ARH-77 (IGHV4-34), IGHV1-2
  IgG C region = any of IGHG1, IGHG2, IGHG3, IGHG4
  p-FCGRs = any of FCGRIA:p-Y160,Y171-CD3G dimer, FCGRIIIA:p-2Y-CD3G/p-6Y-CD3Z dimers, p-Y288,Y304-FCGR2A
  FCGRIA:p-Y160,Y171-CD3G dimer = complex of FCGR1A, p-Y160,Y171-CD3G dimer
  p-Y160,Y171-CD3G dimer = complex of 2 p-Y160,Y171-CD3G
  p-Y160,Y171-CD3G: with O4'-phospho-L-tyrosine at 160, O4'-phospho-L-tyrosine at 171
  FCGRIIIA:p-2Y-CD3G/p-6Y-CD3Z dimers = complex of FCGR3A, p-CD3 dimers
  p-CD3 dimers = any of p-Y160,Y171-CD3G dimer, p-Y160,Y171-CD3G:p-6Y-CD3Z, p-6Y-CD247 dimer
  p-Y160,Y171-CD3G:p-6Y-CD3Z = complex of p-6Y-CD247, p-Y160,Y171-CD3G
  p-6Y-CD247: with O4'-phospho-L-tyrosine at 72, O4'-phospho-L-tyrosine at 83, O4'-phospho-L-tyrosine at 111, O4'-phospho-L-tyrosine at 123, O4'-phospho-L-tyrosine at 142, O4'-phospho-L-tyrosine at 153
  p-6Y-CD247 dimer = complex of 2 p-6Y-CD247
  p-Y288,Y304-FCGR2A: with O4'-phospho-L-tyrosine at 288, O4'-phospho-L-tyrosine at 304
  p-6Y-SYK: with O4'-phospho-L-tyrosine at 348, O4'-phospho-L-tyrosine at 352, O4'-phospho-L-tyrosine at 525, O4'-phospho-L-tyrosine at 526, O4'-phospho-L-tyrosine at 131, O4'-phospho-L-tyrosine at 323
  PLC gamma1,2 = any of PLCG1, PLCG2
  clustered IgG-Ag:p-FCGRs:p-6Y-SYK:PLCG = complex of clustered IgG-Ag:p-FCGRs:p-6Y-SYK, PLC gamma1,2
Evidence (PubMed): 7517665, 12488490, 8657103
Followed by: step 2

2. Phosphorylation and activation of PLCG
PLCG is tyrosine phosphorylated by either SYK or Src kinases on three tyrosine residues and this phosphorylation enhances the activity of PLCG. Although maximal activation requires binding of PLCG to PIP3 with its plecstrin homology (PH) domain.
PIP3 [plasma membrane] + clustered IgG-Ag:p-FCGRs:p-6Y-SYK:PLCG [plasma membrane] + 3 ATP [cytosol] => 3 ADP [cytosol] + clustered IgG-Ag:p-FCGRs:p-6Y-SYK:p-3Y-PLCG [plasma membrane]
Enzyme or catalyst: clustered IgG-Ag:p-FCGRs:p-6Y-SYK:PLCG [plasma membrane], protein tyrosine kinase activity (active unit: p-6Y-SYK) (EC 2.7.10.2)
Where:
  PIP3 = 1-phosphatidyl-1D-myo-inositol 3,4,5-trisphosphate(7-)
  clustered IgG-Ag:p-FCGRs:p-6Y-SYK:p-3Y-PLCG = complex of PIP3, p-PLCG, clustered IgG-Ag:p-FCGRs:p-6Y-SYK
  p-PLCG = any of p-Y753,Y759,Y1217-PLCG2, p-PLCG1
  p-Y753,Y759,Y1217-PLCG2: with O4'-phospho-L-tyrosine at 753, O4'-phospho-L-tyrosine at 759, O4'-phospho-L-tyrosine at 1217
  p-PLCG1: with O4'-phospho-L-tyrosine at 472, O4'-phospho-L-tyrosine at 771, O4'-phospho-L-tyrosine at 783, O4'-phospho-L-tyrosine at 1253
Evidence (PubMed): 7517665, 15161916, 8657103
Followed by: step 3

3. Release of PLCG from FCGR
Activated PLCG translocates to the plasmamembrane and interacts with the inositol ring of the membrane bound phosphatidylinositol 4,5-bisphosphate (PIP2) with its PH domain. The active enzyme promotes intracelllular signaling by catalysing the hydrolysis of PIP2 to generate the second messengers IP3 and DAG.
clustered IgG-Ag:p-FCGRs:p-6Y-SYK:p-3Y-PLCG => PIP3 + p-PLCG + clustered IgG-Ag:p-FCGRs:p-6Y-SYK
Location: plasma membrane
Evidence (PubMed): 10579907
Followed by: step 6

4. PI3K binds to p-6Y-SYK
PI3K is one of the downstream effector of activated SYK. The p85 alpha regulatory subunit of PI3K have been shown to interact with SYK and FCGRs, and transient and restricted accumulation of lipid products of the kinase have been observed at sites of the phagosomal cup (Yanagi et al. 1994, Marshall et al. 2001). Leverrier at al. has demonstrated that p110beta is the major class I catalytic isoform required for FCGR-mediated phagocytosis by primary macrophages (Leverrier at al. 2003). p85 alpha subunit interacts with phosphorylated SYK at tyrosine 317 with its C-terminal SH2 domain, whereas other tyrosine residues like 342 and 346 in the linker region may contribute to the interaction with N-terminal SH2 domain (Moon et al, 2005). The main role of PI3K in phagocytosis appears to be the regulation of pseudopod extension necessary for particle internalization and may also regulate phagocytosis through activation of ERK (Garcia-Garcia & Rosales. 2002).
PI3K [cytosol] + clustered IgG-Ag:p-FCGRs:p-6Y-SYK [plasma membrane] => PI3K:p-6Y-SYK [plasma membrane]
Where:
  PI3K = complex of PI3K-catalytic subunit, PI3K-regulatory subunit
  PI3K-catalytic subunit = any of PIK3CA, PIK3CB
  PI3K-regulatory subunit = any of PIK3R1, PIK3R2
  PI3K:p-6Y-SYK = complex of PI3K, clustered IgG-Ag:p-FCGRs:p-6Y-SYK
Evidence (PubMed): 12869549, 11425868, 12488490, 7925345, 15536084
Followed by: step 5

5. PI3K phosphorylates PIP2 to PIP3
Activated PI3K phosphorylates phosphatidylinositol (PI) 4-phosphate and PI 4,5-bisphosphate (PIP2) to generate PI 3,4-bisphosphate and PI 3,4,5-triphosphate (PIP3) and these second messengers recruit other signaling proteins containing plecstrin homology (PH) domain. PIP3 rapidly accumulates at sites of phagocytosis and disappears after the phagosome has been sealed off from the plasma membrane.
PIP2 [plasma membrane] + ATP [cytosol] => PIP3 [plasma membrane] + ADP [cytosol]
Enzyme or catalyst: PI3K:p-6Y-SYK [plasma membrane], 1-phosphatidylinositol-4,5-bisphosphate 3-kinase activity (active unit: PI3K) (EC 2.7.1.153)
Where:
  PIP2 = 1-phosphatidyl-1D-myo-inositol 4,5-bisphosphate(5-)
Evidence (PubMed): 15809313, 11425868, 12660731
Followed by: step 6
Leads on, in another pathway, to: Extension of pseudopodia by myosin-X in a PI3K dependent manner

6. Active PLCG1 hydrolyses PIP2
Inositol 1,4,5-triphosphate (IP3) is a second messenger produced by phospholipase C (PLC) metabolism of phosphoinositol 4,5-bisphosphate (PIP2) (Canossa et al. 2001).
PIP2 [plasma membrane] + H2O [cytosol] => DAG [plasma membrane] + IP3 [cytosol] + H+ [cytosol]
Enzyme or catalyst: p-PLCG1 [plasma membrane], phosphatidylinositol-4,5-bisphosphate phospholipase C activity (EC 3.1.4.11)
Where:
  DAG = 1,2-diacyl-sn-glycerol
  IP3 = 1D-myo-inositol 1,4,5-trisphosphate(6-)
Follows, from another pathway: Active PLC-gamma1 dissociates from EGFR; p-4Y-PLCG1 dissociates from activated FGFR1; p-4Y-PLCG1 dissociates from activated FGFR2; p-4Y-PLCG1 dissociates from activated FGFR3; p-4Y-PLCG1 dissociates from activated FGFR4; Active PLCG1 dissociates from TrkA receptor; PLCG1 disassociates from VEGFR2 and translocate to PM
Followed by: step 7, step 11, step 10
Leads on, in another pathway, to: I(1,4,5)P3 transports from the cytosol to the nucleus; I(1,4,5)P3 is dephosphorylated to I(1,4)P2 by INPP5A/B at the plasma membrane; DAG and Ca+2 bind to PKC and tether it to membrane; I(1,4,5)P3 is dephosphorylated to I(1,4)P2 by INPP5(4) in the cytosol; Binding of IP3 to IP3 receptor; I(1,4,5)P3 is phosphorylated to I(1,3,4,5)P4 by ITPKA/B/C in the cytosol

7. DAG stimulates protein kinase C-delta
Diacylglycerol (DAG) positively regulates the autophosphorylation of protein kinase C-delta (PKC-delta), which stimulates ERK1/2 and triggers neurite outgrowth. DAG also stimulates the translocation of PKC from the cytosol to the plasma membrane. PKC-delta contributes to growth factor specificity and response to neuronal cells by promoting cell-type-specific differences in growth factor signalling. DAG can also activate PKC-epsilon in the same manner (Newton 2001).
PKC-delta/epsilon [cytosol] + 3 ATP [cytosol] => 3 ADP [cytosol] + Phospho-PKC-delta/epsilon [plasma membrane]
Enzyme or catalyst: PKC-delta/epsilon [cytosol], diacylglycerol-dependent, calcium-independent serine/threonine kinase activity (EC 2.7.11.13)
Activated by: DAG [plasma membrane]
Where:
  PKC-delta/epsilon = any of PRKCD, PRKCE
  Phospho-PKC-delta/epsilon = any of p-T507,S645,S664-PRKCD(1-676), p-T566,T710,S729-PRKCE
  p-T507,S645,S664-PRKCD(1-676): with O-phospho-L-threonine at 507, O-phospho-L-serine at 645, O-phospho-L-serine at 664
  p-T566,T710,S729-PRKCE: with O-phospho-L-threonine at 566, O-phospho-L-threonine at 710, O-phospho-L-serine at 729
Evidence (PubMed): 11749377, 16678913
Follows, from another pathway: PI(4,5)P2 is hydrolysed to I(1,4,5)P3 and DAG by cytosolic PLC[2] at the plasma membrane; PI(4,5)P2 is hydrolysed to I(1,4,5)P3 and DAG by tethered PLC[1] at the plasma membrane
Followed by: step 8

8. Hydrolysis of PC to PA by PLD
Phospholipase D (PLD) catalyses the hydrolysis of the membrane phospholipid, phosphatidylcholine (PC) to generate choline and metabolically active phosphatidic acid (PA) (Lennartz 1999). Pharmacological inhibition studies show that PLD participates in FCGR-mediated phagocytosis (Kusner et al. 1996). There is an increase in the activity of PLD following the activation of phagocytosis via FCGR (Kusner et al. 1999). Following activation of FCGR, PLD translocates to the plasma membrane at the phagocytic cup and generate PA. This PA can be converted to DAG through the action of phosphatidic acid phosphatase-1 (PAP-1). Thus activation of PLD may be an additional pathway leading to PKC activation.
The two isoforms PLD1 and PLD2 are both shown to be essential for the formation of phagosome at different stages. PLD1 is localized on the endosomal/lysosomal compartment and PLD2 is localized at the plasma membrane. PLD2 may be linked to phagosome formation whereas PLD1 may be involved in the focal exocytosis at the plasma membrane and also in the maturation process (Carrotte et al. 2006).
PC [plasma membrane] + H2O [cytosol] => Cho [cytosol] + PA [plasma membrane]
Enzyme or catalyst: PLD [plasma membrane], D-type glycerophospholipase activity (EC 3.1.4.4)
Where:
  PC = 1,2-diacyl-sn-glycero-3-phosphocholine
  Cho = choline
  PA = phosphatidate(2-)
  PLD = any of PLD2, PLD1, PLD3, PLD4
Evidence (PubMed): 9973503, 16497229, 10224668, 15294978
Followed by: step 9

9. Conversion of PA into DAG by PAP-1
Phosphatidic acid phosphatase (PAP) bound to the plasma membrane catalyzes the dephosphorylation of phosphatidic acid (PA), yielding diacylglycerol (DAG) and inorganic phosphate. In humans, Diacylglycerol pyrophosphate (DPPL1 and DPPL2) perform this reaction.
H2O [cytosol] + PA [plasma membrane] => Pi [cytosol] + DAGs [plasma membrane]
Enzyme or catalyst: Phosphatidate phosphatase [plasma membrane], phosphatidate phosphatase activity (EC 3.1.3.4)
Where:
  DAGs = diglyceride
  Phosphatidate phosphatase = any of PPAPDC1A (PLPP4), PPAPDC1B (PLPP5)
Evidence (PubMed): 17590538, 10224668

10. IP3 binds to the IP3 receptor, opening the endoplasmic reticulum Ca2+ channel
The IP3 receptor (IP3R) is an IP3-gated calcium channel. It is a large, homotetrameric protein, similar to other calcium channel proteins such as ryanodine. The four subunits form a 'four-leafed clover' structure arranged around the central calcium channel. Binding of ligands such as IP3 results in conformational changes in the receptor's structure that leads to channel opening.
4 IP3 [cytosol] + ITPR tetramers [endoplasmic reticulum membrane] => ITPR:I(1,4,5)P3 tetramer [endoplasmic reticulum membrane]
Enzyme or catalyst: ITPR tetramers [endoplasmic reticulum membrane], ligand-gated calcium channel activity
Where:
  ITPR tetramers = any of ITPR1 tetramer, ITPR2 tetramer, ITPR3 tetramer
  ITPR1 tetramer = complex of 4 ITPR1
  ITPR2 tetramer = complex of 4 ITPR2
  ITPR3 tetramer = complex of 4 ITPR3
  ITPR:I(1,4,5)P3 tetramer = complex of 4 IP3, ITPR tetramers
Follows, from another pathway: PLC gamma 2-mediated PIP2 hydrolysis; PLC-gamma1 hydrolyses PIP2; BLNK (SLP-65) Signalosome hydrolyzes phosphatidyinositol bisphosphate forming diacylglycerol and inositol-1,4,5-trisphosphate; PI(4,5)P2 is hydrolysed to I(1,4,5)P3 and DAG by cytosolic PLC[2] at the plasma membrane; PI(4,5)P2 is hydrolysed to I(1,4,5)P3 and DAG by tethered PLC[1] at the plasma membrane; PL(C)D4:3xCa2+ hydrolse PI(4,5)P2 to I(1,4,5)P3 and DAG at the ER membrane; I(1,3,4,5)P4 is dephosphorylated to I(1,4,5)P3 by PTEN in the cytosol; I(1,4,5)P3 transports from the ER lumen to the cytosol; Activated Phospholipase C beta-1 hydrolyzes 1-Phosphatidyl-D-myo-inositol 4,5-bisphosphate; PIP2 hydrolysis; PLC beta-mediated PIP2 hydrolysis
Followed by: step 11
Leads on, in another pathway, to: Decreasing cGMP concentration promotes intracellular Ca2+ release in response to WNT

11. IP3R:I(1,4,5)P3 tetramer transports Ca2+ from ER lumen to cytosol
IP3 promotes the release of intracellular calcium.
Ca2+ [endoplasmic reticulum lumen] => Ca2+ [cytosol]
Enzyme or catalyst: ITPR:I(1,4,5)P3 tetramer [endoplasmic reticulum membrane], ligand-gated calcium channel activity (active unit: ITPR tetramers)
Activated by: IP3 [cytosol]
Inhibited by: AHCYL1:NAD+:ITPR1:I(1,4,5)P3 tetramer [endoplasmic reticulum membrane] (active unit: AHCYL1:NAD+)
Where:
  AHCYL1:NAD+:ITPR1:I(1,4,5)P3 tetramer = complex of ITPR:I(1,4,5)P3 tetramer, AHCYL1:NAD+
  AHCYL1:NAD+ = complex of AHCYL1, NAD
Leads on, in another pathway, to: Exocytosis of Insulin; Protein Kinase C beta (PKC-beta, PRKCB) is activated; DAG and Ca+2 bind to PKC and tether it to membrane; STIM1 oligomerizes; Calcium binds calmodulin; Ca-dependent events

12. Production of AA by iPLA2 upon FCGR activation
Several members of phospholipase A (PLA) are involved in phagocytosis. Macrophages express three classes of PLA2: secreted Ca-dependent (sPLA2), cytosolic Ca-dependent (cPLA2) and cytosolic Ca-independent (iPLA2) of which iPLA2 is involved in FCGR mediated arachidonic acid (AA) production. Aggregation of FCGR triggers phosphorylation and membrane translocation of iPLA2. Protein kinase C (PKC), ERK and p38MAPK seems to regulate iPLA2 in monocytes, neutrophils and macrophages. Phosphorylated iPLA2 then mediates production of AA and lysoophospholipids from phosphatidylcholine. iPLA2 inhibitors (bromoenol lactone) block AA release and phagocytosis which can be restored upon addition of exogenous AA, suggesting a critical role for iPLA2 in FCGR phagocytosis. Release of AA by activated iPLA2 changes the physical characteristic of the membrane which may facilitate pseudopod extension (Lennartz et al. 1993, Virgilio FD et al. 1988; Karimi K et al. 1999).
PC [endoplasmic reticulum membrane] + H2O [cytosol] => LPC [endoplasmic reticulum membrane] + AA [endoplasmic reticulum lumen]
Enzyme or catalyst: PLA2G6 [cytosol], hydrolase activity (EC 3)
Where:
  LPC = 1-O-acyl-sn-glycero-3-phosphocholine(1+)
  AA = arachidonate
Evidence (PubMed): 8228618, 3346321, 10380910

Participating genes (104): AHCYL1, CD247, CD3G, FCGR1A, FCGR2A, FCGR3A, IGHG1, IGHG2, IGHG3, IGHG4, IGHV, IGHV1-2, IGHV1-46, IGHV1-69, IGHV2-5, IGHV2-70, IGHV3-11, IGHV3-13, IGHV3-23, IGHV3-30, IGHV3-33, IGHV3-48, IGHV3-53, IGHV3-7, IGHV3-9, IGHV4-34, IGHV4-39, IGHV4-59, IGHV7-81, IGKC, IGKV1-12, IGKV1-16, IGKV1-17, IGKV1-5, IGKV1D-12, IGKV1D-16, IGKV1D-33, IGKV1D-39, IGKV2-29, IGKV2-30, IGKV2D-28, IGKV2D-30, IGKV2D-40, IGKV3-11, IGKV3-15, IGKV3-20, IGKV3D-20, IGKV4-1, IGKV5-2, IGLC1, IGLC2, IGLC3, IGLC6, IGLC7, IGLV, IGLV1-36, IGLV1-40, IGLV1-44, IGLV1-47, IGLV1-51, IGLV10-54, IGLV11-55, IGLV2-11, IGLV2-14, IGLV2-18, IGLV2-23, IGLV2-33, IGLV2-8, IGLV3-1, IGLV3-12, IGLV3-16, IGLV3-19, IGLV3-21, IGLV3-22, IGLV3-25, IGLV3-27, IGLV4-3, IGLV4-60, IGLV4-69, IGLV5-37, IGLV5-45, IGLV6-57, IGLV7-43, IGLV7-46, IGLV8-61, ITPR1, ITPR2, ITPR3, PIK3CA, PIK3CB, PIK3R1, PIK3R2, PLA2G6, PLCG1, PLCG2, PLD1, PLD2, PLD3, PLD4, PLPP4, PLPP5, PRKCD, PRKCE, SYK

These steps make up the pathway: Role of phospholipids in phagocytosis
Reactome R-HSA-2029485

Part of: Fcgamma receptor (FCGR) dependent phagocytosis

Phospholipases play an integral role in phagocytosis by generating essential second messengers. An early step in phagocytic signaling is the association of PIP2 and IP3 with the phagocytic cup. These are formed by the activity of phosphoinositol kinases and phospholipases. PI3K is has been shown to accumulate at phagocytic cups and converts PI (4,5)P2 to PI (3,4,5)P3. These phosphoinositides are capable of binding and increasing the activity of proteins that regulate the actin cytoskeleton. Phospholipases are lipid modifying enzymes that produce lipid mediators such as diacylglycerol (DAG), arachidonic acid (AA) and IP3. Phopsholipases PLA, PLC and PLD have been shown to be involved in antibody (IgG) mediated phagocytosis. The PLC product IP3 stimulates release of calcium from the endoplasmic reticulum. This Ca+2 concentration increase is greatest in the cytoplasm surrounding the phagocytic cup. Calcium is involved in the various stages of phagosome formation, including phagocytic ingestion and phagosome maturation.
Evidence (PubMed): 20400677, 10224668